TTI1 (Homo sapiens): relations recorded in PhosphoSitePlus

TTI1 has its phosphorylation controlled by CSNK2A1 [PMID 20097925, 21712546, 21983960, 23186163, 23263282, 24657168 and 1 more].